Benzoic Acid
Bombyx mori, Comparative Toxicogenomics Database, MeSH D019817

Effects on cell and tissue processes:
- Benzoic Acid results in increased response to odorant, in Arthropod Antennae (PMID 10667991)
